sodium arsenite (part 19 of 66)
Homo sapiens, Comparative Toxicogenomics Database, MeSH C017947

- Hydrocortisone inhibits the reaction [[sodium arsenite results in increased abundance of arsenite] which results in decreased expression of DSG1 mRNA] (PMID 32076005)
- [sodium arsenite results in increased abundance of arsenite] which results in decreased expression of DSG1 mRNA (PMID 32076005)
- U 0126 inhibits the reaction [[sodium arsenite results in increased abundance of arsenite] which results in decreased expression of DSG1 mRNA] (PMID 32076005)
- sodium arsenite promotes the reaction [DSG2 protein binds to Ribonucleotides] (PMID 30528433)
- [[sodium arsenite results in increased abundance of Arsenic] co-treated with [manganese chloride results in increased abundance of Manganese]] results in decreased expression of DSN1 mRNA (PMID 39836092)
- [sodium arsenite results in increased abundance of Arsenic] which results in decreased expression of DSN1 mRNA (PMID 39836092)
- sodium arsenite inhibits the reaction [H3-3A protein binds to DSP protein] (PMID 37734572)
- [sodium arsenite results in increased abundance of Arsenic] which results in decreased expression of DST mRNA (PMID 39836092)
- [sodium arsenite co-treated with lead acetate] results in decreased expression of DSTN protein (PMID 38072110)
- [[sodium arsenite results in increased abundance of Arsenic] co-treated with [manganese chloride results in increased abundance of Manganese]] results in increased expression of DTD2 mRNA (PMID 39836092)
- [[sodium arsenite results in increased abundance of Arsenic] co-treated with [manganese chloride results in increased abundance of Manganese]] results in decreased expression of DTNB mRNA (PMID 39836092)
- [sodium arsenite results in increased abundance of Arsenic] which results in decreased expression of DTNB mRNA (PMID 39836092)
- [sodium arsenite results in increased abundance of Arsenic] which results in decreased expression of DTX2 mRNA (PMID 39836092)
- DUOX1 protein affects the reaction [[sodium arsenite results in increased abundance of Arsenic] which results in decreased expression of GPX4 protein] (PMID 37879473)
- DUOX1 protein affects the reaction [sodium arsenite results in increased secretion of IL6 protein] (PMID 27427241)
- EPAS1 protein affects the reaction [[sodium arsenite results in increased abundance of Arsenic] which results in increased expression of DUOX1 mRNA] (PMID 37879473)
- EPAS1 protein affects the reaction [[sodium arsenite results in increased abundance of Arsenic] which results in increased expression of DUOX1 protein] (PMID 37879473)
- salvianolic acid A inhibits the reaction [[sodium arsenite results in increased abundance of Arsenic] which results in increased expression of DUOX1 mRNA] (PMID 37879473)
- SFPQ protein affects the reaction [sodium arsenite results in increased expression of DUOX1 mRNA] (PMID 32066060)
- sodium arsenite inhibits the reaction [IL4 protein results in increased expression of DUOX1 mRNA] (PMID 29031483)
- [sodium arsenite results in increased abundance of Arsenic] which results in increased expression of DUOX1 mRNA (PMID 37879473)
- [sodium arsenite results in increased abundance of Arsenic] which results in increased expression of DUOX1 protein (PMID 37879473)
- SFPQ protein affects the reaction [sodium arsenite results in increased expression of DUOX2 mRNA] (PMID 32066060)
- [sodium arsenite results in increased abundance of Arsenic] which results in increased expression of DUS1L mRNA (PMID 39836092)
- [sodium arsenite results in increased abundance of arsenite] which results in increased expression of DUSP1 mRNA (PMID 38630284)
- TP53 protein promotes the reaction [sodium arsenite results in increased expression of DUSP1 mRNA] (PMID 16966095)
- [[sodium arsenite results in increased abundance of Arsenic] co-treated with [manganese chloride results in increased abundance of Manganese]] results in decreased expression of DUSP10 mRNA (PMID 39836092)
- [sodium arsenite results in increased abundance of Arsenic] which results in decreased expression of DUSP10 mRNA (PMID 39836092)
- sodium arsenite results in decreased expression of and results in decreased activity of DUSP12 protein (PMID 30528433)
- [[sodium arsenite results in increased abundance of Arsenic] co-treated with [manganese chloride results in increased abundance of Manganese]] results in decreased expression of DUSP16 mRNA (PMID 39836092)
- [sodium arsenite results in increased abundance of Arsenic] which results in decreased expression of DUSP16 mRNA (PMID 39836092)
- FTO inhibits the reaction [sodium arsenite results in decreased expression of DUSP5 mRNA] (PMID 39265400)
- [sodium arsenite co-treated with lead acetate] results in decreased expression of DVL protein (PMID 38072110)
- [sodium arsenite results in increased abundance of Arsenic] which results in decreased expression of DYNC1H1 mRNA (PMID 39836092)
- [sodium arsenite co-treated with sodium arsenite deficiency] results in decreased methylation of DYNC1I2 promoter (PMID 28336213)
- [sodium arsenite co-treated with sodium arsenite deficiency] results in increased expression of DYNC1I2 mRNA (PMID 28336213)
- [[sodium arsenite results in increased abundance of Arsenic] co-treated with [manganese chloride results in increased abundance of Manganese]] results in increased expression of DYNC1LI1 mRNA (PMID 39836092)
- [sodium arsenite results in increased abundance of Arsenic] which results in increased expression of DYNC1LI1 mRNA (PMID 39836092)
- [sodium arsenite results in increased abundance of Arsenic] which results in increased expression of DYNC1LI2 mRNA (PMID 39836092)
- [[sodium arsenite results in increased abundance of Arsenic] co-treated with [manganese chloride results in increased abundance of Manganese]] results in decreased expression of DYNC2H1 mRNA (PMID 39836092)
- [sodium arsenite results in increased abundance of Arsenic] which results in decreased expression of DYNC2H1 mRNA (PMID 39836092)
- [sodium arsenite results in increased abundance of Arsenic] which results in decreased expression of DYNC2I2 mRNA (PMID 39836092)
- [sodium arsenite results in increased abundance of Arsenic] which results in increased expression of DYNLL1 mRNA (PMID 39836092)
- [sodium arsenite results in increased abundance of Arsenic] which results in decreased expression of DYNLT2B mRNA (PMID 39836092)
- [sodium arsenite results in increased abundance of Arsenic] which results in increased expression of DYRK1A mRNA (PMID 39836092)
- [[sodium arsenite results in increased abundance of Arsenic] co-treated with [manganese chloride results in increased abundance of Manganese]] results in increased expression of DYRK4 mRNA (PMID 39836092)
- [sodium arsenite results in increased abundance of Arsenic] which results in increased expression of DYRK4 mRNA (PMID 39836092)
- [sodium arsenite results in increased abundance of Arsenic] which results in increased expression of DZIP1 mRNA (PMID 39836092)
- [[sodium arsenite results in increased abundance of Arsenic] co-treated with [manganese chloride results in increased abundance of Manganese]] results in decreased expression of DZIP1L mRNA (PMID 39836092)
- [sodium arsenite results in increased abundance of Arsenic] which results in decreased expression of DZIP1L mRNA (PMID 39836092)
- sodium arsenite affects the reaction [Estradiol affects the expression of E2F1 protein] (PMID 28880708)
- sodium arsenite inhibits the reaction [Estradiol inhibits the reaction [E2F1 protein binds to RB1 protein modified form binds to E2F1 promoter]] (PMID 28880708, 28880708)
- sodium arsenite inhibits the reaction [Estradiol results in increased expression of E2F1 mRNA] (PMID 28880708)
- sodium arsenite affects the reaction [Estradiol affects the expression of E2F2 mRNA] (PMID 28880708)
- sodium arsenite inhibits the reaction [Estradiol results in increased expression of E2F3 mRNA] (PMID 28880708)
- [[sodium arsenite results in increased abundance of Arsenic] co-treated with [manganese chloride results in increased abundance of Manganese]] results in increased expression of E2F5 mRNA (PMID 39836092)
- [[sodium arsenite results in increased abundance of Arsenic] co-treated with [manganese chloride results in increased abundance of Manganese]] results in decreased expression of E2F7 mRNA (PMID 39836092)
- [sodium arsenite results in increased abundance of Arsenic] which results in decreased expression of E2F7 mRNA (PMID 39836092)
- [[sodium arsenite results in increased abundance of Arsenic] co-treated with [manganese chloride results in increased abundance of Manganese]] results in decreased expression of E2F8 mRNA (PMID 39836092)
- [[sodium arsenite results in increased abundance of Arsenic] co-treated with [manganese chloride results in increased abundance of Manganese]] results in increased expression of EAF1 mRNA (PMID 39836092)
- [sodium arsenite results in increased abundance of Arsenic] which results in increased expression of EAF1 mRNA (PMID 39836092)
- [[sodium arsenite results in increased abundance of Arsenic] co-treated with [manganese chloride results in increased abundance of Manganese]] results in decreased expression of EBF4 mRNA (PMID 39836092)
- [sodium arsenite results in increased abundance of Arsenic] which results in increased expression of EBPL mRNA (PMID 39836092)
- [sodium arsenite results in increased abundance of Arsenic] which results in decreased expression of ECI1 mRNA (PMID 39836092)
- [sodium arsenite results in increased abundance of Arsenic] which results in decreased expression of EDC4 mRNA (PMID 39836092)
- [sodium arsenite results in increased abundance of Arsenic] which results in decreased expression of EDEM2 mRNA (PMID 39836092)
- RELA protein affects the reaction [sodium arsenite results in increased expression of EDN1 mRNA] (PMID 28470405)
- sodium arsenite inhibits the reaction [EDN1 protein results in increased expression of EDNRB] (PMID 28470405)
- sodium arsenite inhibits the reaction [EDN1 protein results in increased expression of MITF] (PMID 28470405)
- [sodium arsenite results in increased abundance of Arsenic] which results in decreased expression of EDN1 mRNA (PMID 39836092)
- EDNRA protein affects the reaction [sodium arsenite results in decreased expression of PLIN1 protein] (PMID 23650128)
- sodium arsenite results in decreased expression of and affects the splicing of EDNRA mRNA (PMID 25879800)
- [sodium arsenite results in increased abundance of Arsenic] which results in decreased expression of EDRF1 mRNA (PMID 39836092)
- [sodium arsenite co-treated with Tretinoin] results in decreased expression of EEF1A1 protein (PMID 39571964)
- [sodium arsenite co-treated with Tretinoin] results in increased expression of EEF1A1 protein (PMID 39571964)
- sodium arsenite inhibits the reaction [EEF1D protein binds to Ribonucleotides] (PMID 30528433)
- sodium arsenite results in decreased expression of and results in increased activity of EEF2 protein (PMID 30528433)
- [[sodium arsenite results in increased abundance of Arsenic] co-treated with [manganese chloride results in increased abundance of Manganese]] results in decreased expression of EEIG2 mRNA (PMID 39836092)
- [[sodium arsenite results in increased abundance of Arsenic] co-treated with [manganese chloride results in increased abundance of Manganese]] results in increased expression of EFCAB11 mRNA (PMID 39836092)
- [sodium arsenite results in increased abundance of Arsenic] which results in decreased expression of EFEMP1 mRNA (PMID 39836092)
- [[sodium arsenite results in increased abundance of Arsenic] co-treated with [manganese chloride results in increased abundance of Manganese]] results in decreased expression of EFHC1 mRNA (PMID 39836092)
- [sodium arsenite results in increased abundance of Arsenic] which results in decreased expression of EFHC1 mRNA (PMID 39836092)
- [[sodium arsenite results in increased abundance of Arsenic] co-treated with [manganese chloride results in increased abundance of Manganese]] results in decreased expression of EFHD1 mRNA (PMID 39836092)
- [sodium arsenite results in increased abundance of Arsenic] which results in decreased expression of EFHD1 mRNA (PMID 39836092)
- EGF protein promotes the reaction [sodium arsenite results in increased phosphorylation of ERBB2 protein] (PMID 30137596)
- Diphtheria Toxin inhibits the reaction [sodium arsenite results in increased phosphorylation of EGFR protein] (PMID 32695675)
- Erlotinib Hydrochloride inhibits the reaction [sodium arsenite results in increased phosphorylation of EGFR protein] (PMID 19168569)
- ERRFI1 protein inhibits the reaction [sodium arsenite results in increased phosphorylation of EGFR protein] (PMID 35850069)
- HBEGF protein affects the reaction [sodium arsenite results in increased phosphorylation of EGFR protein] (PMID 32695675)
- RTKI cpd inhibits the reaction [sodium arsenite results in increased phosphorylation of and results in increased activity of EGFR protein] (PMID 15504454)
- RTKI cpd inhibits the reaction [sodium arsenite results in increased phosphorylation of EGFR protein] (PMID 28974440, 35850069)
- sodium arsenite promotes the reaction [Adenosine Triphosphate results in increased phosphorylation of EGFR protein] (PMID 26104857)
- sodium arsenite results in increased activity of and results in increased phosphorylation of EGFR protein (PMID 15734884)
- sodium arsenite results in increased expression of and results in increased phosphorylation of EGFR mRNA (PMID 32599262)
- [sodium arsenite results in increased expression of EGFR protein] which results in increased phosphorylation of PCNA protein (PMID 25907674)
- sodium arsenite results in increased phosphorylation of and results in increased activity of EGFR protein (PMID 11723127, 15504454, 19168569)
- SU 6656 inhibits the reaction [sodium arsenite results in increased phosphorylation of and results in increased activity of EGFR protein] (PMID 15504454)
- 2-(2-amino-3-methoxyphenyl)-4H-1-benzopyran-4-one inhibits the reaction [sodium arsenite results in increased expression of EGR1 protein] (PMID 15292961)
- ELK1 mutant form inhibits the reaction [sodium arsenite results in increased expression of EGR1 protein] (PMID 21642427)
- RTKI cpd inhibits the reaction [sodium arsenite results in increased expression of EGR1 protein] (PMID 15292961)
- [sodium arsenite co-treated with monomethylarsonic acid co-treated with Cacodylic Acid] affects the expression of EGR1 mRNA (PMID 23192986)
- [[sodium arsenite results in increased abundance of Arsenic] co-treated with [manganese chloride results in increased abundance of Manganese]] results in decreased expression of EGR1 mRNA (PMID 39836092)
- U 0126 inhibits the reaction [sodium arsenite results in increased expression of EGR1 mRNA] (PMID 22354777)
- [sodium arsenite results in increased abundance of arsenite] which results in decreased expression of EGR3 mRNA (PMID 32076005)
- [sodium arsenite results in increased abundance of arsenite] which results in decreased expression of EHF mRNA (PMID 32076005)
- epigallocatechin gallate inhibits the reaction [sodium arsenite results in increased expression of EHMT1 mRNA] (PMID 38146662)
- Estradiol promotes the reaction [sodium arsenite results in decreased expression of EHMT1 mRNA] (PMID 22952798)
- sodium arsenite promotes the reaction [Estradiol results in decreased expression of EHMT1 mRNA] (PMID 22952798)
- BRD4770 inhibits the reaction [sodium arsenite promotes the reaction [EHMT2 protein binds to PDK4 promoter]] (PMID 27217333)
- [EHMT2 protein co-treated with [sodium arsenite results in increased abundance of Arsenic]] results in decreased expression of MPG mRNA (PMID 33378118)
- [EHMT2 protein co-treated with [sodium arsenite results in increased abundance of Arsenic]] results in decreased expression of MPG protein (PMID 33378118)
- [EHMT2 protein co-treated with [sodium arsenite results in increased abundance of Arsenic]] results in decreased expression of PARP1 mRNA (PMID 33378118)
- [EHMT2 protein co-treated with [sodium arsenite results in increased abundance of Arsenic]] results in decreased expression of PARP1 protein (PMID 33378118)
- [EHMT2 protein co-treated with [sodium arsenite results in increased abundance of Arsenic]] results in decreased expression of XRCC1 mRNA (PMID 33378118)
- [EHMT2 protein co-treated with [sodium arsenite results in increased abundance of Arsenic]] results in decreased expression of XRCC1 protein (PMID 33378118)
- sodium arsenite inhibits the reaction [BRD4770 results in decreased expression of EHMT2 protein] (PMID 27217333)
- sodium arsenite promotes the reaction [EHMT2 protein binds to PDK4 promoter] (PMID 27217333)
- [[sodium arsenite results in increased abundance of Arsenic] which co-treated with BIX 01294] results in decreased expression of EHMT2 mRNA (PMID 33378118)
- [[sodium arsenite results in increased abundance of Arsenic] which co-treated with BIX 01294] results in decreased expression of EHMT2 protein (PMID 33378118)
- [sodium arsenite results in increased abundance of Arsenic] which results in increased expression of EID2 mRNA (PMID 39836092)
- EIF2A protein mutant form inhibits the reaction [sodium arsenite affects the localization of TIA1 protein] (PMID 16951406)
- [sodium arsenite co-treated with lead acetate] results in decreased expression of EIF2A protein (PMID 38072110)
- sodium arsenite results in decreased expression of and results in increased activity of EIF2A protein (PMID 30528433)
- [[sodium arsenite results in increased abundance of Arsenic] co-treated with [manganese chloride results in increased abundance of Manganese]] results in increased expression of EIF2A mRNA (PMID 39836092)
- sodium arsenite promotes the reaction [YTHDF2 protein binds to EIF2AK1 mRNA] (PMID 39490166)
- Acetylcysteine inhibits the reaction [sodium arsenite results in increased phosphorylation of EIF2AK3 protein] (PMID 32506763)
- [sodium arsenite results in increased abundance of Arsenic] which results in decreased expression of EIF2AK4 mRNA (PMID 39836092)
- [[sodium arsenite results in increased abundance of Arsenic] co-treated with [manganese chloride results in increased abundance of Manganese]] results in decreased expression of EIF2B2 mRNA (PMID 39836092)
- [sodium arsenite results in increased abundance of Arsenic] which results in increased expression of EIF2B4 mRNA (PMID 39836092)
- sodium arsenite inhibits the reaction [EIF2D protein binds to Ribonucleotides] (PMID 30528433)
- [sodium arsenite results in increased abundance of Arsenic] which results in decreased expression of EIF2D mRNA (PMID 39836092)
- Acetylcysteine inhibits the reaction [sodium arsenite results in increased phosphorylation of EIF2S1 protein] (PMID 15788408, 32506763)
- AZD 1152-HQPA inhibits the reaction [sodium arsenite results in increased phosphorylation of EIF2S1 protein] (PMID 27106762)
- sodium arsenite promotes the reaction [YTHDF2 protein binds to EIF2S1 mRNA] (PMID 39490166)
- sodium arsenite promotes the reaction [EIF2S2 protein binds to Ribonucleotides] (PMID 30528433)
- sodium arsenite results in decreased expression of and results in increased activity of EIF2S2 protein (PMID 30528433)
- sodium arsenite results in decreased expression of and results in increased activity of EIF3A protein (PMID 30528433)
- sodium arsenite promotes the reaction [H3-3A protein binds to EIF3E protein] (PMID 37734572)
- sodium arsenite promotes the reaction [H3-3A protein binds to EIF3F protein] (PMID 37734572)
- sodium arsenite results in decreased expression of and results in increased activity of EIF3G protein (PMID 30528433)
- sodium arsenite results in decreased expression of and results in increased activity of EIF3J protein (PMID 30528433)
- [sodium arsenite results in increased abundance of Arsenic] which results in decreased expression of EIF3L mRNA (PMID 39836092)
- [[sodium arsenite results in increased abundance of Arsenic] co-treated with [manganese chloride results in increased abundance of Manganese]] results in increased expression of EIF3M mRNA (PMID 39836092)
- [sodium arsenite results in increased abundance of Arsenic] which results in increased expression of EIF3M mRNA (PMID 39836092)
- sodium arsenite promotes the reaction [RBM4 protein binds to EIF4A1 protein] (PMID 17284590)
- sodium arsenite results in decreased expression of and results in increased activity of EIF4A1 protein (PMID 30528433)
- sodium arsenite results in decreased expression of and results in increased activity of EIF4B protein (PMID 30528433)
- CGP 57380 inhibits the reaction [sodium arsenite promotes the reaction [EIF4E protein modified form binds to EIF4ENIF1 protein]] (PMID 25923732)
- CGP 57380 inhibits the reaction [sodium arsenite results in increased phosphorylation of EIF4E protein] (PMID 25923732)
- Cycloheximide inhibits the reaction [EIF4E protein modified form inhibits the reaction [sodium arsenite results in decreased expression of ELAVL1 protein]] (PMID 25923732)
- Cycloheximide inhibits the reaction [EIF4E protein modified form inhibits the reaction [sodium arsenite results in decreased expression of MCL1 protein]] (PMID 25923732)
- EIF4E mutant form results in increased susceptibility to sodium arsenite (PMID 25923732)
- EIF4ENIF1 mutant form inhibits the reaction [EIF4E protein modified form results in decreased susceptibility to sodium arsenite] (PMID 25923732)
- EIF4E protein modified form inhibits the reaction [sodium arsenite results in decreased expression of ELAVL1 protein] (PMID 25923732)
- EIF4E protein modified form inhibits the reaction [sodium arsenite results in decreased expression of MCL1 protein] (PMID 25923732)
- EIF4E protein modified form results in decreased susceptibility to sodium arsenite (PMID 25923732)
- EIF4E protein results in decreased susceptibility to sodium arsenite (PMID 16283521)
- sodium arsenite inhibits the reaction [RBM4 protein binds to EIF4E protein] (PMID 17284590)
- sodium arsenite promotes the reaction [EIF4E protein modified form binds to EIF4ENIF1 protein] (PMID 25923732)
- sodium arsenite results in increased ubiquitination of and results in decreased expression of EIF4E protein (PMID 16283521)
- dimethyl alpha-ketoglutarate inhibits the reaction [SLC1A5 protein affects the reaction [sodium arsenite results in increased phosphorylation of EIF4EBP1 protein]] (PMID 33781819)
- dimethyl alpha-ketoglutarate promotes the reaction [sodium arsenite results in increased phosphorylation of EIF4EBP1 protein] (PMID 33781819)
- dorsomorphin inhibits the reaction [sodium arsenite results in increased phosphorylation of EIF4EBP1 protein] (PMID 38101599)
- Sirolimus inhibits the reaction [[[sodium arsenite results in increased abundance of Arsenic] which co-treated with Benzo(a)pyrene] results in increased phosphorylation of EIF4EBP1 protein] (PMID 32802178)
- Sirolimus promotes the reaction [sodium arsenite results in decreased phosphorylation of EIF4EBP1 protein] (PMID 22869613)
- SLC1A5 protein affects the reaction [sodium arsenite results in increased phosphorylation of EIF4EBP1 protein] (PMID 33781819)
- sodium arsenite promotes the reaction [Sirolimus results in decreased phosphorylation of EIF4EBP1 protein] (PMID 22869613)
- [[sodium arsenite results in increased abundance of Arsenic] which co-treated with Benzo(a)pyrene] results in increased phosphorylation of EIF4EBP1 protein (PMID 32802178)
- Wortmannin inhibits the reaction [[[sodium arsenite results in increased abundance of Arsenic] which co-treated with Benzo(a)pyrene] results in increased phosphorylation of EIF4EBP1 protein] (PMID 32802178)
- WZB117 inhibits the reaction [sodium arsenite results in increased phosphorylation of EIF4EBP1 protein] (PMID 38977090)
- [sodium arsenite results in increased abundance of Arsenic] which results in increased expression of EIF4ENIF1 mRNA (PMID 39836092)
- sodium arsenite results in decreased expression of and results in increased activity of EIF4G1 protein (PMID 30528433)
- sodium arsenite results in decreased expression of and results in increased activity of EIF4G2 protein (PMID 30528433)
- sodium arsenite results in decreased expression of and results in increased activity of EIF5 protein (PMID 30528433)
- sodium arsenite promotes the reaction [EIF5A protein modified form binds to TARDBP protein] (PMID 32882370)
- [sodium arsenite results in increased abundance of Arsenic] which results in decreased expression of EIPR1 mRNA (PMID 39836092)
- sodium arsenite results in decreased expression of and affects the splicing of ELANE mRNA (PMID 25879800)
- ELAVL1 protein affects the reaction [sodium arsenite results in increased expression of RIPK2 mRNA modified form] (PMID 24865968)
- sodium arsenite promotes the reaction [ELAVL1 protein binds to and results in decreased degradation of SIRT1 mRNA] (PMID 24106086)
- sodium arsenite promotes the reaction [ELAVL1 protein binds to and results in decreased degradation of VHL mRNA] (PMID 24106086)
- Vitamin K 3 inhibits the reaction [sodium arsenite promotes the reaction [ELAVL1 protein binds to and results in decreased degradation of SIRT1 mRNA]] (PMID 24106086)
- Vitamin K 3 inhibits the reaction [sodium arsenite promotes the reaction [ELAVL1 protein binds to and results in decreased degradation of VHL mRNA]] (PMID 24106086)
- [[sodium arsenite results in increased abundance of Arsenic] co-treated with [manganese chloride results in increased abundance of Manganese]] results in decreased expression of ELF2 mRNA (PMID 39836092)
- [sodium arsenite results in increased abundance of arsenite] which results in decreased expression of ELF3 mRNA (PMID 32076005)
- [[sodium arsenite results in increased abundance of Arsenic] co-treated with [manganese chloride results in increased abundance of Manganese]] results in decreased expression of ELFN2 mRNA (PMID 39836092)
- 2-(2-amino-3-methoxyphenyl)-4H-1-benzopyran-4-one inhibits the reaction [sodium arsenite results in increased activity of ELK1 protein] (PMID 10564177)
- 2-(2-amino-3-methoxyphenyl)-4H-1-benzopyran-4-one inhibits the reaction [sodium arsenite results in increased phosphorylation of ELK1 protein] (PMID 12660819)
- ELK1 results in increased susceptibility to sodium arsenite (PMID 21642427)
- MAP2K1 mutant form inhibits the reaction [sodium arsenite results in increased expression of ELK1 mRNA] (PMID 21642427)
- MAPK1 mutant form inhibits the reaction [sodium arsenite results in increased expression of ELK1 mRNA] (PMID 21642427)
- MAPK8 mutant form inhibits the reaction [sodium arsenite results in increased expression of ELK1 mRNA] (PMID 21642427)
- pyrazolanthrone inhibits the reaction [sodium arsenite results in increased phosphorylation of ELK1 protein] (PMID 12660819, 21642427)
- [SB 203580 co-treated with 2-(2-amino-3-methoxyphenyl)-4H-1-benzopyran-4-one] inhibits the reaction [sodium arsenite results in increased phosphorylation of ELK1 protein] (PMID 12660819)
- SB 203580 inhibits the reaction [sodium arsenite results in increased phosphorylation of ELK1 protein] (PMID 21642427)
- U 0126 inhibits the reaction [sodium arsenite results in increased phosphorylation of ELK1 protein] (PMID 21642427)
- [[sodium arsenite results in increased abundance of Arsenic] co-treated with [manganese chloride results in increased abundance of Manganese]] results in increased expression of ELK3 mRNA (PMID 39836092)
- [sodium arsenite results in increased abundance of Arsenic] which results in increased expression of ELK3 mRNA (PMID 39836092)
- [sodium arsenite results in increased abundance of Arsenic] which affects the splicing of ELK4 mRNA (PMID 35072517)
- [[sodium arsenite results in increased abundance of Arsenic] co-treated with [manganese chloride results in increased abundance of Manganese]] results in increased expression of ELOA mRNA (PMID 39836092)
- [[sodium arsenite results in increased abundance of Arsenic] co-treated with [manganese chloride results in increased abundance of Manganese]] results in increased expression of ELOC mRNA (PMID 39836092)
- [sodium arsenite results in increased abundance of Arsenic] which results in increased expression of ELOC mRNA (PMID 39836092)
- [sodium arsenite results in increased abundance of Arsenic] which results in increased expression of ELOF1 mRNA (PMID 39836092)
- [sodium arsenite results in increased abundance of Arsenic] which results in decreased expression of ELOVL2 mRNA (PMID 39836092)
- [[sodium arsenite results in increased abundance of Arsenic] co-treated with [manganese chloride results in increased abundance of Manganese]] results in increased expression of ELP1 mRNA (PMID 39836092)
- [sodium arsenite results in increased abundance of Arsenic] which results in increased expression of ELP1 mRNA (PMID 39836092)
- [sodium arsenite results in increased abundance of Arsenic] which results in decreased expression of ELP5 mRNA (PMID 39836092)
- [sodium arsenite results in increased abundance of Arsenic] which results in decreased expression of ELP6 mRNA (PMID 39836092)
- [sodium arsenite results in increased abundance of Arsenic] which results in decreased expression of EMC1 mRNA (PMID 39836092)
- [[sodium arsenite results in increased abundance of Arsenic] co-treated with [manganese chloride results in increased abundance of Manganese]] results in increased expression of EMC3 mRNA (PMID 39836092)
- [sodium arsenite results in increased abundance of Arsenic] which results in increased expression of EMC3 mRNA (PMID 39836092)
- [sodium arsenite results in increased abundance of Arsenic] which results in increased expression of EMC4 mRNA (PMID 39836092)
- [sodium arsenite results in increased abundance of Arsenic] which results in increased expression of EMC6 mRNA (PMID 39836092)
- [sodium arsenite results in increased abundance of Arsenic] which results in increased expression of EMC7 mRNA (PMID 39836092)
- [sodium arsenite results in increased abundance of Arsenic] which results in increased expression of EMG1 mRNA (PMID 39836092)
